Pathway figure: Organoid models of ovarian cancer from three different sources
Paper: Organoid models of ovarian cancer: resolving immune mechanisms of metabolic reprogramming and drug resistance. Lanyue Zhang, et al. Front Immunol. 2025;16(NA). PMC11968360, F1
Possible Homo sapiens genes, matched automatically to the figure's text: HK2, BRCA2, IDH2, LDHA, STAT2, FOXK1, ITGB6, UCP1

Caption: (A) Organoid models of ovarian cancer from three different sources. (B) Schematic diagram of the glycolytic metabolic pathway in ovarian cancer cells, with the dotted line indicating the normal pathway in the absence of SBS action. (C) Chemotherapeutic agents and their targets. Mechanisms of action of chemotherapeutic agents and networks of resistance-related gene and protein interactions. (D) Mechanisms of metabolic regulation by signaling pathways
